Chlorpromazine
Sus scrofa, Comparative Toxicogenomics Database, MeSH D002746

Chlorpromazine results in decreased activity of protein:
- DAO (PMID 18615285)

Interactions in context:
- FMO1 protein results in increased oxidation of Chlorpromazine (PMID 6439199)
